Organism: Fusarium fujikuroi IMI 58289
Core enzymes: NRPS

Genes, in cluster order
- APF3 (FFUJ_00013; XP_023425432.1): pyrroline reductase APF3
- APF2 (FFUJ_00012; XP_023425433.1): transcription factor APF2
- APF4 (FFUJ_00011; XP_023425434.1): aminotransferase APF4
- APF5 (FFUJ_00010; XP_023425435.1): fatty acid synthase subunit alpha APF5
- APF12 (FFUJ_00009; XP_023425436.1): cytochrome b5-like reductase APF12
- APF6 (FFUJ_00008; XP_023425437.1): methyltransferase APF6
- APF7 (FFUJ_00007; XP_023425438.1): cytochrome P450 monooxygenase APF7
- APF8 (FFUJ_00006; XP_023425439.1): cytochrome P450 monooxygenase APF8
- APF9 (FFUJ_00005; XP_023425440.1): FAD-linked oxidoreductase APF9
- APF11 (FFUJ_00004; XP_023425553.1): major facilitator superfamily transporter APF11
- APF1 (FFUJ_00003; XP_023425441.1): nonribosomal peptide synthetase APF1

References: PMID 25058475, doi:10.1371/journal.pone.0103336

The cluster makes apicidin F (FunBGCs FBGC00068).